PRL (Homo sapiens): relations recorded in Comparative Toxicogenomics Database (part 2 of 2)
This database curates links between chemicals and genes. Its gene-to-gene pairs are inferred by rule, often only because both genes are linked to the same chemical, so the cited papers may not show a direct effect.

PRL changes the state of TSFM [PMID 2943108, 12650681, 27156127]; TSKU [PMID 2943108, 12650681, 22071320]; TTF1 [PMID 2943108, 12650681, 19698761]; TUBB2A [PMID 2943108, 12650681, 27156127]; TXNRD1 [PMID 2943108, 12650681, 23665804, 29389661, 32088792]; UBE2I [PMID 2943108, 12650681, 15666801]; UBE3A [PMID 2943108, 12650681, 23665804, 29389661]; VDR [PMID 2943108, 12650681, 17088408]; VEGFA [PMID 2943108, 12650681, 16888808, 17289903, 18252963, 19828145 and 1 more]; VIM [PMID 2943108, 12650681, 27156127]; WIPI1 [PMID 2943108, 12650681, 29389661, 32088792]; WWC1 [PMID 2943108, 12650681, 31614463]; XBP1 [PMID 2943108, 12650681, 20068169, 25721606]; ZNHIT3 [PMID 2943108, 12650681, 29389661, 32088792].
PRL controls consumption of ethanol [PMID 21688280].
PRL controls expression of CPD.
PRL controls production of 17beta-estradiol [PMID 2943108, 12650681]; 17beta-hydroxy-5alpha-androstan-3-one [PMID 2943108]; dehydroepiandrosterone sulfate [PMID 2943108]; nitric oxide [PMID 21688280]; progesterone [PMID 12650681]; testosterone [PMID 956353, 2943108, 8977754, 9334596, 12650681].
PRL has its expression controlled by BDNF [PMID 19997080]; EZH2 [PMID 21903722]; HTR2A [PMID 19997080]; HTR2C [PMID 19997080]; HTR6 [PMID 19997080]; IFNG [PMID 32781018]; PLD1 [PMID 17065600]; VIP.
PRL has its state changed by ABCB1 [PMID 1380082, 9696519, 9989566, 10084644, 11155212, 11561931 and 20 more]; ADCYAP1 [PMID 7733904, 19926922, 20074812, 26604029, 32004626]; ADCYAP1R1 [PMID 19926922, 20074812, 26604029, 32004626]; ADIPOQ [PMID 3141044, 9112368, 10652244, 12030773, 15811834, 15950373 and 15 more]; ADRA1A [PMID 6197504, 20030735]; ADRA1B [PMID 6197504, 20030735]; ADRA1D [PMID 6197504, 20030735]; ADRA2A [PMID 6197504, 20030735]; ADRA2B [PMID 6197504, 20030735]; ADRA2C [PMID 6197504, 20030735]; ADRB1 [PMID 11562432, 12761341, 14502278, 14730417, 15060759, 17200720 and 3 more]; ADRB2 [PMID 10516654, 10952688, 11562432, 12920204, 14730417, 16036225 and 7 more]; ADRB3 [PMID 10952688, 14730417, 20074812]; AGT [PMID 6197504, 18331727, 36682589]; AKR1C3 [PMID 3141044, 9112368, 10652244, 12030773, 15811834, 15950373 and 13 more]; AKR1C4 [PMID 20074812, 21570127, 26604029, 32004626]; AKT1 [PMID 6197504, 16094411]; ALAD [PMID 16341691, 19515364, 20510440, 30025905, 30081045, 32004626]; ALDH2 [PMID 28212632, 32004626]; ATOX1 [PMID 6197504, 32004626, 32278528]; ATP2B1 [PMID 6197504, 16452157]; ATP2B4 [PMID 6197504, 16452157]; ATP7A [PMID 6197504, 11350187, 14985339, 15467011, 15923132, 21336677 and 6 more]; ATP7B [PMID 6197504, 16549536, 24368744, 24522273, 32004626, 32278528]; AVP [PMID 20074812, 20683494].
PRL has its state changed by AVPR2 [PMID 20074812, 20683494, 33638691]; BACH1 [PMID 32004626, 36096218]; BDKRB1 [PMID 6197504]; BDKRB2 [PMID 6197504, 15363968, 17571167, 18054572]; BMP15 [PMID 3141044, 9112368, 10652244, 12030773, 15811834, 15950373 and 12 more]; BMP2 [PMID 3141044, 9112368, 10652244, 12030773, 15811834, 15950373 and 15 more]; C5 [PMID 6197504, 19284563, 19346296]; CALCA [PMID 15297469, 17295025, 18463244, 20074812]; CASR [PMID 6197504, 17041782, 19781536, 21562303]; CAV3 [PMID 6197504, 21294223]; CCL11 [PMID 6197504, 10984371]; CCL13 [PMID 6197504, 10984371]; CCL2 [PMID 6197504, 10984371, 16771778]; CCL5 [PMID 6197504, 10984371]; CCL7 [PMID 6197504, 10984371]; CCR10 [PMID 6197504, 12055238]; CCR4 [PMID 6197504, 12055238]; CCR8 [PMID 6197504, 12055238]; CCR9 [PMID 6197504, 12055238]; CD28 [PMID 6197504, 14607919]; CGA [PMID 3141044, 9112368, 10652244, 12030773, 15811834, 15950373 and 21 more]; CGB3 [PMID 3141044, 8263139, 9112368, 10652244, 12030773, 15811834 and 33 more]; CGB5 [PMID 3141044, 8263139, 9112368, 10652244, 12030773, 15811834 and 33 more]; CGB8 [PMID 3141044, 8263139, 9112368, 10652244, 12030773, 15811834 and 33 more]; CHRM1 [PMID 6197504, 12456425].
PRL has its state changed by CHRNA7 [PMID 6197504, 21051662, 21715663]; CHRNB2 [PMID 6197504, 21715663]; CLDN3 [PMID 6197504, 23053666, 32004626]; CLDN4 [PMID 6197504, 23053666, 32004626]; CNR1 [PMID 10422789, 11730719, 17953657, 20074812, 27429655]; CNR2 [PMID 17558435, 20074812, 27429655]; COMT [PMID 3141044, 9112368, 10652244, 12030773, 15288375, 15811834 and 12 more]; CRH [PMID 17170093, 20074812, 20702571, 26604029, 32004626]; CRHR1 [PMID 20074812, 20702571]; CX3CL1 [PMID 18292196, 20074812, 26604029, 32004626]; CXCL10 [PMID 6197504, 25833952]; CXCL12 [PMID 6197504, 10984371, 11872090]; CXCL2 [PMID 6197504, 25833952]; CXCL5 [PMID 6197504, 25833952]; CXCL8 [PMID 6197504, 10984371, 11298490, 15748943]; CXCL9 [PMID 6197504, 12517959, 25833952]; CXCR1 [PMID 6197504, 11298490, 12055238]; CXCR2 [PMID 6197504, 11298490, 25833952]; CXCR3 [PMID 6197504, 12055238, 12517959, 25833952]; CXCR4 [PMID 6197504, 12055238]; CXCR5 [PMID 6197504, 12055238]; CYP11A1 [PMID 11502818, 15819722, 20074812, 26604029, 32004626]; CYP17A1 [PMID 15341023, 32004626]; CYP19A1 [PMID 3141044, 9112368, 9435150, 10652244, 12030773, 12839940 and 35 more]; CYP1A1 [PMID 3141044, 9112368, 10652244, 12030773, 15811834, 15950373 and 12 more].
PRL has its state changed by CYP2A6 [PMID 12893845]; CYP2C19 [PMID 3141044, 9112368, 9714305, 10652244, 12030773, 15811834 and 12 more]; CYP2D6 [PMID 1380082, 9696519, 9989566, 10084644, 11155212, 11561931 and 20 more]; CYP2E1 [PMID 6197504, 19028543]; CYP3A5 [PMID 1380082, 9696519, 9989566, 10084644, 11155212, 11561931 and 14 more]; CYSLTR1 [PMID 6197504, 8014876, 9934474, 10391245, 10462554, 10509933 and 6 more]; CYSLTR2 [PMID 6197504, 11093801]; DRD1 [PMID 20074812]; DRD2 [PMID 15286066, 17958328, 20074812]; EDN1 [PMID 6197504, 19429182]; EGF [PMID 6197504, 11527950]; ESR1 [PMID 3141044, 9112368, 10652244, 12030773, 15811834, 15950373 and 13 more]; ESR2 [PMID 19766106, 20074812]; ESRRA [PMID 3141044, 9112368, 10652244, 12030773, 15811834, 15950373 and 12 more]; F2 [PMID 2125206, 6197504, 20074812, 22207716, 22244921, 26604029 and 1 more]; F2R [PMID 20074812, 22207716, 26604029, 32004626]; F2RL1 [PMID 6197504, 16793902, 17571167]; F2RL3 [PMID 6197504, 16702038, 20074812, 22207716, 26604029, 32004626]; FGF8 [PMID 3141044, 9112368, 10652244, 12030773, 15811834, 15950373 and 11 more]; FGF9 [PMID 3141044, 9112368, 10652244, 12030773, 15811834, 15950373 and 15 more]; FOXO1 [PMID 16709600]; FSHB [PMID 3141044, 8263139, 9112368, 10652244, 12030773, 15811834 and 41 more]; FSHR [PMID 20074812]; GCG [PMID 20074812, 25191754]; GCLM [PMID 25728017, 32004626].
PRL has its state changed by GDF9 [PMID 3141044, 9112368, 10652244, 12030773, 15811834, 15950373 and 12 more]; GHRH [PMID 20074812, 22308467]; GIP [PMID 20074812, 25191754]; GIPR [PMID 20074812, 25191754]; GLP1R [PMID 20074812, 25191754]; GNAL [PMID 15598656, 20074812]; GNAS [PMID 11895442, 15598656, 20074812]; GNRH1 [PMID 19261682, 20074812, 26604029, 32004626]; GPBAR1 [PMID 6197504, 17963371, 20074812, 23022524]; GSTA1 [PMID 20074812, 23650189, 26604029, 32004626]; GSTA3 [PMID 18426392, 20074812, 23650189, 26604029, 32004626]; GSTT1 [PMID 25728017, 32004626]; HCAR2 [PMID 17124637, 20074812, 20655299]; HCAR3 [PMID 6197504, 19237584, 20074812]; HECTD4 [PMID 28212632, 32004626]; HRH1 [PMID 2419744, 6197504, 11238657, 19443731, 20074812, 32061592]; HRH2 [PMID 9187264, 9681472, 12065605, 20074812]; HRH4 [PMID 6197504, 11181941, 17507084]; HSD17B1 [PMID 3141044, 9112368, 10652244, 12030773, 15811834, 15950373 and 13 more]; HSD17B12 [PMID 3141044, 9112368, 10652244, 12030773, 15811834, 15950373 and 14 more]; HSD17B2 [PMID 3141044, 9112368, 10652244, 12030773, 15811834, 15950373 and 12 more]; HSD17B4 [PMID 3141044, 9112368, 10652244, 12030773, 15811834, 15950373 and 12 more]; HSD17B7 [PMID 3141044, 9112368, 10652244, 12030773, 15811834, 15950373 and 12 more]; HSD3B1 [PMID 16054388, 20074812, 26604029, 32004626]; HTR1A [PMID 11356925, 20074812, 20580787].
PRL has its state changed by HTR1B [PMID 11134654, 20074812]; HTR7 [PMID 10720076, 14578406, 19509219, 20074812]; IFNG [PMID 6197504, 23747339, 26609140]; IGF1 [PMID 3141044, 9112368, 10652244, 12030773, 15811834, 15950373 and 22 more]; IGF2 [PMID 3141044, 9112368, 10652244, 12030773, 15811834, 15950373 and 12 more]; IL11 [PMID 20074812]; IL1B [PMID 6197504, 8904084, 17709599, 20074812, 23747339]; IL4 [PMID 12230500, 20074812]; IL6 [PMID 6197504, 24576911]; INHBA [PMID 20074812]; ITPR1 [PMID 6197504, 17241155]; KCNN4 [PMID 6197504, 14985237]; KDR [PMID 6197504]; KNG1 [PMID 6197504, 10535458, 15363968, 18054572]; LEP [PMID 6197504, 10965932, 11342529, 19849856, 20074812, 26604029 and 1 more]; LEPR [PMID 19849856, 20074812, 26604029, 32004626]; LHB [PMID 3141044, 6430271, 8263139, 9112368, 10652244, 12030773 and 30 more]; LHCGR [PMID 20074812]; MT2A [PMID 22005883, 32004626]; MTHFR [PMID 6197504, 24583748, 32004626]; MYL2 [PMID 28212632, 32004626]; NAMPT [PMID 3141044, 9112368, 10652244, 12030773, 15811834, 15950373 and 14 more]; NOG [PMID 20074812, 20639315, 26604029, 32004626]; NR5A1 [PMID 20045459, 20074812, 26604029, 32004626]; OR1D2 [PMID 6197504, 21454470].
PRL has its state changed by P2RX3 [PMID 6197504, 12694404]; P2RX7 [PMID 6197504]; P2RY1 [PMID 6197504, 12694404]; P2RY2 [PMID 6197504]; P2RY4 [PMID 6197504, 12694404]; PAEP [PMID 15852231, 20074812, 26604029, 32004626]; PAFAH1B1 [PMID 6197504, 15001556]; PAPPA [PMID 20074812, 20130263, 26604029, 32004626]; PDE4B [PMID 20074812]; PDGFB [PMID 6197504, 19576918]; PEBP1 [PMID 20074812, 26670611]; PKD1 [PMID 6197504, 15001556]; PKD2 [PMID 6197504, 15001556]; PLA2G1B [PMID 6197504, 15528384]; POMC [PMID 19489000, 20074812, 21332028, 26604029, 32004626]; PON2 [PMID 6197504, 16141008]; PRKCE [PMID 6197504, 16793902]; PRKD1 [PMID 6197504, 15471852]; PTGDR2 [PMID 6197504, 16256979]; PTGER2 [PMID 20074812]; PTGER4 [PMID 20074812]; PTGIR [PMID 6197504]; PTH [PMID 6197504, 16094769]; PTHLH [PMID 10600786, 20074812]; RAD50 [PMID 20074812, 21520325, 26604029, 32004626].
PRL has its state changed by RYR1 [PMID 6197504, 16372898, 18719443, 19191329]; SCO1 [PMID 6197504, 21563821, 32004626]; SCO2 [PMID 6197504, 21563821, 23345593, 32004626]; SCT [PMID 1220513, 6197504]; SELENBP1 [PMID 6197504, 23720494, 32004626]; SLC11A2 [PMID 6197504, 23764342, 25483413, 32004626]; SLC19A3 [PMID 21664031, 26528626]; SLC22A1 [PMID 21664031, 25106415]; SLC22A2 [PMID 7878608, 16006492, 19740083, 21664031, 24001450, 32305507]; SLC22A3 [PMID 956353, 2948424, 3137082, 3891423, 4001434, 7243090 and 5 more]; SLC22A6 [PMID 7878608, 16006492]; SLC22A7 [PMID 7878608, 16006492]; SLC22A8 [PMID 7878608, 15319347, 16006492, 16291876]; SLC30A10 [PMID 6197504, 22926781, 24576911, 26628504, 28860195]; SLC31A1 [PMID 6197504, 25594011, 32004626, 32278528]; SLC31A2 [PMID 6197504, 24522273, 32004626]; SLC39A14 [PMID 6197504, 24576911, 28860195]; SLC40A1 [PMID 6197504, 22178646]; SLC47A1 [PMID 19172157, 21664031, 22419765, 24001450, 27871888]; SLC47A2 [PMID 21664031, 22419765, 24001450, 27871888]; SLC4A7 [PMID 17687451, 32004626]; SLC6A2 [PMID 17234900, 20074812]; SLC6A3 [PMID 15764732, 17234900, 20074812]; SLC6A4 [PMID 17000009, 17234900, 20074812]; SMAD2 [PMID 20074812, 26604029, 32004626].
PRL has its state changed by SMAD3 [PMID 20074812, 26604029, 32004626]; SMIM1 [PMID 6197504, 23720494, 32004626]; SPHK1 [PMID 6197504]; SST [PMID 20074812, 22056254]; SSTR2 [PMID 20074812, 22056254]; STIM1 [PMID 6197504, 18439569, 24953315, 32004626]; SULT1E1 [PMID 3141044, 9112368, 10652244, 12030773, 15811834, 15950373 and 11 more]; TAAR1 [PMID 20074812]; TF [PMID 6197504, 8782865]; TGFA [PMID 6197504, 9263032, 11527950]; TGFB1 [PMID 3141044, 6197504, 9112368, 10652244, 12030773, 15703175 and 17 more]; TNF [PMID 3141044, 6197504, 9112368, 10652244, 12030773, 15811834 and 20 more]; TRH; TRPA1 [PMID 6197504, 17314320, 17684094, 19507004]; TRPC1 [PMID 6197504, 24953315, 32004626]; TRPC6 [PMID 6197504, 11535132, 14551041, 21562303]; TRPM2 [PMID 6197504, 22036725]; TRPM7 [PMID 6197504, 19515901, 30770447]; TRPV1 [PMID 6197504, 11606325, 16597917, 17332266, 17508023, 19602228]; TRPV2 [PMID 6197504]; TRPV4 [PMID 6197504, 18355916]; TRPV5 [PMID 6197504, 23747339]; TRPV6 [PMID 6197504, 17292493, 19996302, 21146870, 30170189]; TSHB [PMID 20074812, 21072367, 21123444]; TSHR [PMID 20074812, 21123444].
PRL has its state changed by UROD [PMID 6197504, 16325539]; VDR [PMID 19515364, 20692022, 23433214, 32004626]; VEGFA [PMID 6197504, 14551041, 30524369]; VIP [PMID 7733904, 19926922, 20074812, 26604029, 32004626]; VIPR2 [PMID 7733904, 20074812]; WNT5A [PMID 20074812, 20685861].
PRL is affected by (S)-duloxetine hydrochloride [PMID 17606668]; (Z)-chlorprothixene [PMID 10525070]; 1,1,1-Trichloro-2-(o-chlorophenyl)-2-(p-chlorophenyl)ethane [PMID 8968093, 16188257]; 1-(3-chlorophenyl)piperazine [PMID 9598218, 16418827]; 17alpha-ethynylestradiol [PMID 3157511]; 17beta-estradiol [PMID 1534540, 3141044, 3780563, 7306549, 7506205, 7585526 and 28 more]; 2-hydroxy-17beta-estradiol [PMID 32781018]; 3',5'-cyclic AMP [PMID 20074812, 31953017, 32446389, 32781018]; 4-hydroxy-17beta-estradiol [PMID 32781018]; 5-azacytidine [PMID 20823114]; 8-Br-cAMP [PMID 15774544, 16709600, 17065600, 18815356, 20147733, 20955787 and 4 more]; Arsenic [PMID 19595304]; CH-223191 [PMID 32781018]; Ca ++ [PMID 6197504]; Cannabinol [PMID 31154070]; Citalopram [PMID 17000009, 19153152, 21843009]; Citalopram analog [PMID 17000009, 19153152, 21843009]; Clonidine [PMID 16401171]; Copper [PMID 6197504, 19595304, 32004626]; D-penicillamine [PMID 4087275]; Delta(9)-tetrahydrocannabinol [PMID 29691375, 31154070]; Haloperidol decanoate [PMID 17873694]; ICI-164384 [PMID 8968093]; L-dopa [PMID 8867520]; L-tryptophan [PMID 32781018].
PRL is affected by Manganese [PMID 6197504, 19595304]; Molindone [PMID 2676994]; Nalmefene [PMID 9862779]; Nalorphine [PMID 7106173]; Nicotine [PMID 12893845]; Omeprazole [PMID 20726208]; Ranitidine [PMID 7878608, 9037573]; Terguride [PMID 3815388, 8867520]; Verapamil [PMID 7851873, 8845563, 8977754, 20595935]; Zinc deficiency [PMID 19595304]; alpha-methyl-L-dopa [PMID 1867878, 7265421]; amisulpride [PMID 12106810, 14966260, 14997280, 15665803, 16938372, 18063941]; amoxapine [PMID 6363397]; apomorphine [PMID 8889285]; aripiprazole [PMID 17873694, 19230981, 19519261, 19653986, 19906340, 20814333]; beta-hexachlorocyclohexane [PMID 8968093]; bisphenol A [PMID 9112368, 10652244, 11108262, 15811834, 17174995, 18406253 and 8 more]; bromocriptine [PMID 86031, 86795, 90217, 1407345, 1874184, 2042694 and 27 more]; bucladesine [PMID 20823114, 30328349, 36682589]; buspirone [PMID 18194152, 19762159]; butan-1-ol [PMID 17065600]; cabergoline [PMID 2570719, 3745407, 7670571, 15377706]; cadmium atom [PMID 19595304, 20197452]; cannabidiol [PMID 31154070, 31953017]; carmustine [PMID 15980968].
PRL is affected by cefpodoxime [PMID 20083845]; chlorpromazine [PMID 718334, 996201]; chromium atom [PMID 19595304]; cimetidine [PMID 435711, 9037573]; cisplatin [PMID 8312290]; clomiphene [PMID 17054466]; clomipramine [PMID 3602989, 7930386, 17000009, 19698552]; clozapine [PMID 11155212, 15286066, 18562423]; cocaine [PMID 2584360, 10349036, 12892653, 12893845, 14512708, 15064918 and 3 more]; colforsin daropate hydrochloride [PMID 31154070]; cyproheptadine [PMID 642945]; cyproterone acetate [PMID 3157511]; cytarabine [PMID 8312290]; danazol [PMID 4087275]; dexamethasone [PMID 22064387, 23275455, 25047013]; diethylstilbestrol [PMID 1421203, 3208992, 6888657, 7168914, 11108262, 15811834 and 1 more]; domperidone [PMID 1304515, 1874184, 6736848, 8532072]; dopamine [PMID 8532072, 30865525]; doxapram [PMID 15741000]; doxorubicin [PMID 18681966]; epinine [PMID 8532072]; estrogen [PMID 32004626]; ethylenediaminetetraacetic acid [PMID 6197504]; famotidine [PMID 8104296]; fenfluramine [PMID 9232209, 9330023, 9598218, 10349036].
PRL is affected by fluoxetine [PMID 313977, 9098464, 16848655, 19896213]; fluphenazine [PMID 9989566]; fulvestrant [PMID 15950373, 31601247]; haloperidol [PMID 1304992, 1380082, 2136057, 3019639, 3158510, 3748306 and 21 more]; kynurenine [PMID 32781018]; labetalol [PMID 7105431]; lead(0) [PMID 19595304, 32004626]; lisuride [PMID 386688]; losartan [PMID 36682589]; magnesium atom [PMID 6197504]; mancozeb [PMID 33396126]; medroxyprogesterone acetate [PMID 7506205, 15774544, 16709600, 20823114, 21903722, 30328349 and 4 more]; metformin [PMID 21664031]; methadone [PMID 2554359, 16675813, 21094671]; methamphetamine [PMID 21142706]; methotrexate [PMID 17400583]; metoclopramide [PMID 386688, 1304515, 1304992, 2635674, 3962302, 7270091 and 15 more]; mifepristone [PMID 15774544, 17584828, 18832805]; mirtazapine [PMID 15105766]; molybdenum atom [PMID 19595304]; nalbuphine [PMID 17391744]; naloxone [PMID 7629406]; octreotide [PMID 2111918]; olanzapine [PMID 9090331, 9265911, 9376336, 10831029, 11048906, 11442886 and 5 more]; paliperidone palmitate [PMID 17460786, 19825908].
PRL is affected by perphenazine [PMID 6770916, 7262630, 17335319]; picoxystrobin [PMID 33512557]; pimozide [PMID 8915564]; pindolol [PMID 18194152]; progesterone [PMID 16403803, 17187171, 18815356, 20074812, 20864642, 21540246 and 5 more]; propofol [PMID 18482853]; prostaglandin E2 [PMID 7506205]; quetiapine fumarate [PMID 16379509, 18063941]; raloxifene hydrochloride [PMID 15950373, 17054466, 30865525]; rimonabant [PMID 31154070]; risperidone [PMID 1380082, 9696519, 9989566, 10084644, 11048906, 11155212 and 24 more]; rottlerin [PMID 16520895]; sodium arsenite [PMID 29301061, 36209798]; sulpiride [PMID 956353, 2948424, 2954994, 3137082, 3891423, 4001434 and 5 more]; tamoxifen [PMID 15950373]; testosterone [PMID 15829128]; thioridazine [PMID 4065553]; triclosan [PMID 26604029]; trifluoperazine [PMID 2136057]; venlafaxine hydrochloride [PMID 17606668]; yohimbine [PMID 3153710]; zotepine [PMID 18063941].
PRL is in a complex with PRLR [PMID 16556730].